L-arginine biosynthesis in Microcystis aeruginosa (strain NIES-843 / IAM M-2473)

Class: Amino-acid biosynthesis

Sub-pathway: L-arginine from L-ornithine and carbamoyl phosphate
Step 2 of 3: Argininosuccinate synthase, gene argG (MAE_02090), UniProt B0JM14, EC 6.3.4.5
  L-citrulline + L-aspartate + ATP = 2-(N(omega)-L-arginino)succinate + AMP + diphosphate + H(+) [RHEA:10932]
  Location: Cytoplasm
  Evidence for the pathway: by sequence model
Step 3 of 3: Argininosuccinate lyase, gene argH (MAE_19870), UniProt B0JXI2, EC 4.3.2.1
  2-(N(omega)-L-arginino)succinate = fumarate + L-arginine [RHEA:24020]
  Location: Cytoplasm
  Evidence for the pathway: by sequence model

Sub-pathway: N(2)-acetyl-L-ornithine from L-glutamate
Step 2 of 4: Acetylglutamate kinase, gene argB (MAE_24410), UniProt B0JHB1, EC 2.7.2.8
  N-acetyl-L-glutamate + ATP = N-acetyl-L-glutamyl 5-phosphate + ADP [RHEA:14629]
  Location: Cytoplasm
  Evidence for the pathway: by sequence model
Step 3 of 4: N-acetyl-gamma-glutamyl-phosphate reductase, gene argC (MAE_19530), UniProt B0JXE8, EC 1.2.1.38
  N-acetyl-L-glutamate 5-semialdehyde + phosphate + NADP(+) = N-acetyl-L-glutamyl 5-phosphate + NADPH + H(+) [RHEA:21588]
  Location: Cytoplasm
  Function: Catalyzes the NADPH-dependent reduction of N-acetyl-5-glutamyl phosphate to yield N-acetyl-L-glutamate 5-semialdehyde.
  Evidence for the pathway: by sequence model
